One subsystem of Jerby2010_Liver_Metabolism (BioModels MODEL1009150002), a genome-scale metabolic model of an unnamed organism: 1 reaction and 1 gene.

reaction | equation | compartment | EC | gene rule | PMID
alpha-fucosidase, extracellular | H2O + PA6 → L-Fucose + de-Fuc form of PA6 | extracellular | - | 2519.1 | -

Subsystem: N-Glycan Degradation